PHF8 (Homo sapiens): relations recorded in Comparative Toxicogenomics Database
Pathway Commons computed the links between genes from records about chemicals. Many just mean that two genes share a chemical or a treatment in the cited papers.

PHF8 has its state changed by AQP7 [PMID 11972053, 32406909]; AQP9 [PMID 11972053, 19341753, 32406909]; AS3MT [PMID 28537708, 32406909]; CTSL [PMID 23968587, 32406909]; CXCL8 [PMID 25435355, 28238931]; GSTO1 [PMID 16930657, 32406909]; HSPA1A [PMID 25435355, 31730894]; PNP [PMID 12928150, 19248796, 32406909]; SLCO1B1 [PMID 16479312, 32406909].
PHF8 is affected by 17beta-hydroxy-5alpha-androstan-3-one [PMID 29581250]; Aflatoxin B2 alpha [PMID 30157460]; CGP 52608 [PMID 28238834]; FR900359 [PMID 37730182]; N(alpha)-methyl-L-tryptophan [PMID 31054353]; acrylamide [PMID 32763439]; aflatoxin B1 [PMID 30157460]; arsenite(3-) [PMID 32406909]; benzo[a]pyrene [PMID 22316170, 25435355, 27901495]; benzo[e]pyrene [PMID 30157460]; bisphenol A [PMID 31601247]; caffeine [PMID 35688186]; cisplatin [PMID 27594783]; coumarin [PMID 35688186]; dicrotophos [PMID 28302478]; doxorubicin [PMID 29803840]; fulvestrant [PMID 31601247]; leflunomide [PMID 28988120]; methapyrilene [PMID 30157460]; nitric oxide [PMID 23546878]; paracetamol [PMID 26690555]; quercetin [PMID 21632981, 35688186]; silicon dioxide [PMID 25895662]; urethane [PMID 28818685].
PHF8 is in a complex with G3BP1; RORA.